TLE5: pathway-derived functional interactions
Reactome functional interaction network. Organism: Homo sapiens.

TLE5 inhibits (-) [inhibition, same complex, shared input] CTNNB1.
TLE5 is acted on by [activation, same complex, shared input] HDAC1.
TLE5 is functionally linked, without direction, to [same complex, same reaction, shared input] TLE1.
TLE5 is functionally linked, without direction, to [same complex, same reaction] CREBBP, CTBP1, HNF1A.
TLE5 is functionally linked, without direction, to [same complex, shared input] HDAC2, HDAC3, HDAC8, TLE2, TLE3, TLE4.
TLE5 is functionally linked, without direction, to [same complex] LEF1.
TLE5 is inhibited by (-) [inhibition] NLK.